BceR regulon
Bacillus amyloliquefaciens FZB42, RegPrecise 3

Biological process: Bacitracin resistance
Effector: BceS, sensor histidine kinase (bacitracin)
Regulator family: OmpR
Regulator locus tag: RBAM_027330
Regulog: BceR - Bacillales
Regulator type: Transcription factor
Regulation mode: activator
Size: 2 genes in 1 operons
Method: comparative genomics reconstruction; positions are relative to the first gene's start codon

Regulated operons:
- bceA-bceB. Site: TGTGAC-(5)-TGTCAC at -110 (score 7.9). Genes: bceA (RBAM_027310): ABC transporter involved in bacitracin resistance (ATP-binding protein); bceB (RBAM_027300): ABC transporter involved in bacitracin resistance (permease).
